Major signaling components of PCD
Caspases as master regulators of programmed cell death: apoptosis, pyroptosis and beyond. So Hee Dho, et al. Exp Mol Med. 2025 Jun;57(6). PMC12229594, F1

The molecular signaling pathways and key effector molecules involved in three major forms of PCD: pyroptosis, necroptosis and apoptosis. Pyroptosis: this process is initiated by the cleavage of GSDM by inflammatory caspases, resulting in the formation of GSDM-N, which creates pores in the plasma membrane and leads to cellular lysis. Simultaneously, pro-inflammatory cytokines such as IL-1β and IL-18 are activated by caspase-1, allowing their release through the GSDM-formed pores. These cytokines amplify immune responses, enhancing the inflammatory reaction to infections or cellular damage. However, caspases also have a regulatory role in inhibiting pyroptosis. For example, caspases-3 and -7 can cleave GSDMD at non-canonical sites, preventing pore formation. Additionally, the cleavage of GSDMB by caspases-3, -6 and -7 can suppress its pore-forming ability. Furthermore, caspase-3 can cleave IL-1β at alternative sites, inhibiting its activation and thereby reducing inflammation. This dual role of caspases in both promoting and suppressing pyroptosis underscores their crucial function in maintaining immune homeostasis. Necroptosis: initiated by the RIPK1/RIPK3-MLKL axis, RIPK3 phosphorylates MLKL, leading to its oligomerization and translocation to the plasma membrane. The incorporation of MLKL into the membrane causes rupture and subsequent cellular death. Necroptosis is tightly regulated to prevent excessive inflammation. Apoptosis: caspase-8 (extrinsic pathway) and caspase-9 (intrinsic pathway) play crucial roles in apoptosis by cleaving and activating executioner caspases, such as caspase-3 and caspase-7. These executioner caspases mediate downstream processes of apoptosis, including the dismantling of cellular structures, which leads to controlled cell death. In the intrinsic pathway, tBID translocates to the mitochondria, activating BAX and BAK, which promote MOMP. This process results in the release of apoptogenic factors from the mitochondria, ultimately leading to cell death during the execution phase of apoptosis. KD RIPK1 kinase domain, ID intermediate domain, DD death domain, CC coiled coil, 4HB 4-helical bundle, DED death effector domain, CAS catalytic subunit

Text mining of the figure suggests these Homo sapiens genes: GSDMB, GSDMC, RIPK1, RIPK3, MLKL, GSDMD, HMGB1, GSDME, FAS, BID, BAX
